Reaction: H+ + NADPH + O2 + 5-O-beta-D-Mycaminosyltylactone <-> H2O + NADP+ + 5-O-beta-D-Mycaminosyltylonolide (SABIO-RK)
Pathways: Biosynthesis of 12-, 14- and 16-membered macrolides; Biosynthesis of secondary metabolites; Metabolic pathways
KEGG Reaction: R06449